Reaction: UDP-N-acetyl-alpha-D-galactosamine (MNXM1100890) + an N-acetyl-alpha-neuraminyl-(2->3)-beta-D-galactosyl derivative (MNXM735283) = UDP (MNXM1102128) + an N-acetyl-beta-D-galactosaminyl-(1->4)-[N-acetyl-alpha-neuraminyl-(2->3)]-beta-D-galactosyl derivative (MNXM1561443)
Not balanced or not checked.
Compounds:
- UDP-N-acetyl-alpha-D-galactosamine (MNXM1100890; chebi:67138), C17H25N3O17P2, charge -2, SMILES CC(=O)N[C@H]1[C@@H](OP(=O)([O-])OP(=O)([O-])OC[C@H]2O[C@@H](N3C=CC(=O)NC3=O)[C@H](O)[C@@H]2O)O[C@H](CO)[C@H](O)[C@@H]1O
- an N-acetyl-alpha-neuraminyl-(2->3)-beta-D-galactosyl derivative (MNXM735283; chebi:140308), C17H27NO14*, charge -1, SMILES [*]O[C@@H]1O[C@H](CO)[C@H](O)[C@H](O[C@]2(C(=O)[O-])C[C@H](O)[C@@H](NC(C)=O)[C@H]([C@H](O)[C@H](O)CO)O2)[C@H]1O
- UDP (MNXM1102128; chebi:58223), C9H11N2O12P2, charge -3, SMILES O=C1C=CN([C@@H]2O[C@H](COP(=O)([O-])OP(=O)([O-])[O-])[C@@H](O)[C@H]2O)C(=O)N1
- an N-acetyl-beta-D-galactosaminyl-(1->4)-[N-acetyl-alpha-neuraminyl-(2->3)]-beta-D-galactosyl derivative (MNXM1561443; chebi:232045), C25H40N2O19*, charge -1, SMILES [*]O[C@@H]1O[C@H](CO)[C@H](O[C@@H]2O[C@H](CO)[C@H](O)[C@H](O)[C@H]2NC(C)=O)[C@H](O[C@]2(C(=O)[O-])C[C@H](O)[C@@H](NC(C)=O)[C@H]([C@H](O)[C@H](O)CO)O2)[C@H]1O

The same reaction in each source database:
- Rhea: an N-acetyl-alpha-neuraminyl-(2->3)-beta-D-galactosyl derivative + UDP-N-acetyl-alpha-D-galactosamine = an N-acetyl-beta-D-galactosaminyl-(1->4)-[N-acetyl-alpha-neuraminyl-(2->3)]-beta-D-galactosyl derivative + UDP + H(+)

Names: N-acetylneuraminylgalactosylglucosyl-glucoside beta-1,4-N-acetylgalactosaminyltransferase
EC numbers: 2.4.1.165 (N-acetylneuraminylgalactosylglucosyl-glucoside beta-1,4-N-acetylgalactosaminyltransferase)
Source identifiers: Rhea 81947
MetaNetX MNXR203469
